Curated chemical-gene interactions, Comparative Toxicogenomics Database
Organism: Mus musculus

The compound results in increased phosphorylation of protein:
- Akt1 (PMID 20299303)

The compound results in increased expression of mRNA:
- Gk (PMID 28960355)

The compound results in decreased expression of mRNA:
- Mir451a (PMID 28960355)

Interactions in context:
- [ADA protein co-treated with Norepinephrine] results in increased secretion of the compound (PMID 17428236)
- Arsenic Trioxide inhibits the reaction [the compound results in increased phosphorylation of AKT1 protein] (PMID 20299303)
- ANGPTL4 protein affects the abundance of the compound (PMID 19805517)
- AQP9 gene mutant form results in increased abundance of the compound (PMID 17360690)
- AQP9 protein affects the uptake of and affects the metabolism of the compound (PMID 17360690)
- MIR451A mRNA affects the reaction [the compound results in increased expression of GK mRNA] (PMID 28960355)
- GPD2 protein inhibits the reaction [the compound results in increased abundance of alpha-glycerophosphoric acid] (PMID 31974165)
- GPD2 protein inhibits the reaction [the compound results in increased abundance of Glucose-6-Phosphate] (PMID 31974165)
- [the compound co-treated with Succinic Acid co-treated with Glucose-6-Phosphate co-treated with Pantothenic Acid co-treated with Niacinamide] results in increased expression of NR4A1 mRNA (PMID 20505214)
- TRPA1 gene mutant form results in decreased susceptibility to [Propylene Glycol co-treated with the compound] (PMID 39067042)

Effects on cell and tissue processes:
- [[licarin A affects the susceptibility to [INS protein co-treated with 1-Methyl-3-isobutylxanthine co-treated with Dexamethasone]] which results in increased cellular lipid catabolic process] which results in increased secretion of the compound, in Mesenchymal Stem Cells, Cell Line, Tumor (PMID 29288687)
- INS1 protein inhibits the reaction [[Vitamin K 3 inhibits the reaction [[1-Methyl-3-isobutylxanthine co-treated with Dexamethasone co-treated with INS1 protein] results in increased fat cell differentiation]] which results in increased secretion of the compound], in 3T3-L1 Cells, Extracellular Fluid (PMID 33945810)
- [Vitamin K 3 inhibits the reaction [[1-Methyl-3-isobutylxanthine co-treated with Dexamethasone co-treated with INS1 protein] results in increased fat cell differentiation]] which results in increased secretion of the compound, in 3T3-L1 Cells, Extracellular Fluid (PMID 33945810)
- chloroacetic acid inhibits the reaction [the compound results in increased gluconeogenesis], in Liver, Cell Line (PMID 28960355)
- ethylene dichloride metabolite inhibits the reaction [the compound results in increased gluconeogenesis], in Liver, Cell Line (PMID 28960355)
- [ethylene dichloride metabolite results in increased abundance of chloroacetic acid] inhibits the reaction [the compound results in increased gluconeogenesis], in Liver, Cell Line (PMID 28960355)
- the compound results in increased gluconeogenesis, in Liver, Cell Line (PMID 28960355)
- MIR451A mRNA affects the reaction [the compound results in increased gluconeogenesis], in Liver, Cell Line (PMID 28960355)
- the compound results in increased glycerol-3-phosphate metabolic process, in Liver, Hepatocytes, Cells, Cultured (PMID 31974165)
- [the compound results in increased glycerol-3-phosphate metabolic process] which results in increased abundance of alpha-glycerophosphoric acid, in Liver, Hepatocytes, Cells, Cultured (PMID 31974165)
- Metformin inhibits the reaction [the compound results in increased glycerol-3-phosphate metabolic process], in Liver, Hepatocytes, Cells, Cultured (PMID 31974165)
- Metformin inhibits the reaction [[the compound results in increased glycerol-3-phosphate metabolic process] which results in increased abundance of alpha-glycerophosphoric acid], in Liver, Hepatocytes, Cells, Cultured (PMID 31974165)
- [Doxorubicin affects glycerol metabolic process] which results in decreased abundance of the compound analog, in Kidney (PMID 39922518)
- [mono-(2-ethylhexyl)phthalate affects glycerol metabolic process] which results in increased secretion of the compound, in 3T3-L1 Cells, Adipocytes (PMID 32522588)
- [Rosiglitazone affects glycerol metabolic process] which results in increased secretion of the compound, in 3T3-L1 Cells, Adipocytes (PMID 32522588)
- [caffeic acid affects glycerol transmembrane transport] which results in decreased export of the compound, in 3T3-L1 Cells, Adipocytes (PMID 31306686)
- [[Caffeine co-treated with Ephedrine] results in increased glycerol transmembrane transport] which results in increased secretion of the compound, in NIH 3T3 Cells, Adipocytes, Cell Line (PMID 2307116)
- [Plant Extracts affects glycerol transmembrane transport] which results in increased export of the compound, in 3T3-L1 Cells, Adipocytes (PMID 31306686)
- [protocatechuic acid affects glycerol transmembrane transport] which results in increased export of the compound, in 3T3-L1 Cells, Adipocytes (PMID 31306686)
- [[Dexamethasone co-treated with 1-Methyl-3-isobutylxanthine co-treated with INS1 protein] affects lipid catabolic process] which results in increased abundance of the compound, in 3T3-L1 Cells (PMID 34302803)
- [Pyocyanine results in increased lipid catabolic process] which results in increased secretion of the compound, in Epididymis, Adipose Tissue, White (PMID 31078726)
- [[6'-O-acetylmangiferin results in increased negative regulation of fat cell differentiation] which results in increased positive regulation of lipid catabolic process] which results in increased secretion of the compound, in 3T3-L1 Cells (PMID 31319077)
- Ethanol inhibits the reaction [[[INS protein co-treated with 1-Methyl-3-isobutylxanthine co-treated with Dexamethasone] results in increased positive regulation of lipid metabolic process] which results in decreased secretion of the compound], in 3T3-L1 Cells, Extracellular Space (PMID 32171850)
- GHRL protein inhibits the reaction [[[INS protein co-treated with 1-Methyl-3-isobutylxanthine co-treated with Dexamethasone] results in increased positive regulation of lipid metabolic process] which results in decreased secretion of the compound], in 3T3-L1 Cells, Extracellular Space (PMID 32171850)
- [[INS protein co-treated with 1-Methyl-3-isobutylxanthine co-treated with Dexamethasone] results in increased positive regulation of lipid metabolic process] which results in decreased secretion of the compound, in 3T3-L1 Cells, Extracellular Space (PMID 32171850)
- [cyanoginosin LR affects regulation of lipid metabolic process] which results in decreased abundance of the compound, in Liver (PMID 26984711)
- [cyanoginosin LR affects regulation of lipid metabolic process] which results in increased abundance of the compound, in Serum (PMID 26984711)
- [Propylene Glycol co-treated with the compound] results in increased vasoconstriction, in Endothelium, Aorta, Thoracic (PMID 39067042)
- TRPA1 gene mutant form inhibits the reaction [[Propylene Glycol co-treated with the compound] results in increased vasoconstriction], in Endothelium, Aorta, Thoracic (PMID 39067042)

Compound: Glycerol (MeSH D005990)
